Reaction: [phosphate](n+1) (MNXM1088883) + (2R)-3-phosphoglycerate (MNXM727604) = [phosphate](n) (MNXM1088996) + (2R)-3-phospho-glyceroyl phosphate (MNXM1364464)
Not balanced or not checked.

The same reaction in each source database:
- Rhea: [phosphate](n) + (2R)-3-phospho-glyceroyl phosphate = [phosphate](n+1) + (2R)-3-phosphoglycerate

Names: 3-phosphoglyceroyl-phosphate--polyphosphate phosphotransferase
EC numbers: 2.7.4.17 (3-phosphoglyceroyl-phosphate--polyphosphate phosphotransferase)
Source identifiers: Rhea 18665
MetaNetX MNXR165958
